Set: ZENTELLA_PUTATIVE-DELLA_2HR_DEX_UP
Species: Arabidopsis thaliana
Database: PlantGSEA
Description: Up-Putative DELLA-Regulated Genes 2hr in the DEX-(rga-D17) Dataset. (Table S4 PubmedID:17933900)
Collection: Literature

Genes (272):
AT1G59660, AT2G19440, GLCAK, BIK1, AT2G47010, BGLU45, AT3G20300, ICK5, ELI3-2, RHA1, KT1, AT1G75370, AT1G59910, RIC7, AT4G05060, FAH1, MYBC1, VPS9A, GRF2, AT5G11020, MGT2, OBP1, CYP76C2, AT5G65040, PYL5,
AT1G10740, AT1G17145, AT2G24170, VIP1, AT1G63850, AT4G36790, AT4G30350, TSC10A, PHYA, AGP17, OPR3, ZIF1, bHLH104, AT3G13040, TTA1, SINAT2, WRKY27, BSK6, BT4, AT1G59950, AT1G75180, AT5G40540, AT5G07820, AT1G33590, CYP71B36,
RAP2.2, IQD30, AT5G46780, AT4G40050, AT1G19020, WRKY67, AT2G37750, AT1G71710, AT4G37020, MYB51, CER9, AT5G61620, AT1G75860, AT1G03560, ASIL1, AT5G47060, CYCD3;3, AT1G01260, AT2G24550, AMT1;2, AT2G38970, AT4G25580, LOH2, AT1G14890, TMT1,
AT1G16510, GMI1, AT2G46220, ERF15, AT2G31730, OZF2, AT2G41705, AT5G18590, AT1G32860, AT1G14580, AT3G15940, AT1G30700, KICP-02, AT1G04780, TRM13, AT1G69523, SPCH, AT5G09450, ELF4-L4, AT5G46910, AT5G01960, AT5G42320, SCL3, AT5G43310, LOV1,
AT4G35985, ACS10, UGT85A2, PSD3, CBL1, AT1G76600, NPQ1, ACD6, AT5G61560, CYP71B26, AT4G02420, PLP9, AT5G62730, AT1G48960, APRL6, LBO1, GA20OX1, NAC1, RSH3, AT1G30730, ASPG1, WRKY18, AT3G47540, PHF1, CNGC6,
EMB3135, GID1B, AFP3, AT3G13070, ACR9, FH6, AT3G15070, AT2G38570, XPO1B, AT2G39360, ALDH7B4, AT1G47380, CYP71B22, AT2G37980, JAZ1, AT1G28580, AT2G36810, CEJ1, SS2, SR45a, HIR1, AT5G04310, SMT3, RING, WRKY32,
RPAC43, AT3G58670, LBD40, pPLAIIIbeta, AT5G56790, IDD2, AT1G64405, GATA4, AT1G52310, AT5G12120, AT5G18390, AT3G13430, RABA1g, AT3G11420, AT5G62570, AT3G63380, AT1G55830, AT5G47130, UBC17, CYP76C3, RAB11c, HDG1, SLY1, XBAT31, WNK2,
EMB2756, IP5PII, TTL4, AT3G62590, TRM3, CHX2, BAM4, AT3G11280, AT1G16170, LCB2, BRL3, AT1G74010, JAZ10, PIN3, IRT3, AT3G59290, AT1G64330, EXGT-A3, EIF2 ALPHA, ATSBT5.2, AT4G27980, AT3G62580, AGL99, AT4G24760, NADK2,
AT5G05320, AT1G18850, AT3G62360, AT1G14460, UGT73C1, GT18, AT5G10290, RALFL22, AT1G67750, BGAL9, BGAL3, BETA-UP, AT3G58060, ALDH2B4, CYP94B3, AT1G53710, GRL, PTR1, AP4.3A, RNS1, IAA20, AT5G59400, AT3G60440, AT5G56980, AT1G77460,
AT5G50915, AT1G68440, PTR5, XERICO, SDP1, AT1G60010, AT1G02816, AT5G05480, AT1G31550, AT4G30940, AT5G10130, AT1G27690, AT5G18900, AT5G48430, TRFL3, GA20OX2, Fes1B, NPG1, AT5G39080, AT5G66440, AT3G49310, SLP3, AT5G02180, UGT85A1, CIPK15,
AT4G28400, AGO10, AT2G19160, SIP2, ACR1, PEI1, PHOT2, EXO70D3, AT4G14230, DCP2, AHP5, AT2G45590, AT1G30720, AT3G01720, AT5G18630, UP6, AT4G39140, AT1G18610, AT1G72800, MAMI, AT5G58150, GAE2
